TP53 (part 3 of 4)
Organism: Homo sapiens
Identifier: P04637
Protein name: Cellular tumor antigen p53

Regulation collected from pathway and interaction resources:
- NFKB1 complex induces transcription of TP53 [DoRothEA-A, ExTRI, NTNU.Curated, TFactS, TRRUST; PMID 10348347, 10487758, 10575010, 10698490, 11032029, 11557753, 11781835, 12145335, 15155458, 15378004, 20061391, 21239614, 21887328, 22777360, 22843228, 23967302, 8051093, 9254887]
- NFKB1+NFKB2 complex induces transcription of TP53 [DoRothEA-A, ExTRI, NTNU.Curated, TFactS, TRRUST; PMID 10348347, 10487758, 10575010, 10698490, 11032029, 11557753, 11781835, 12145335, 15155458, 15378004, 20061391, 21239614, 21887328, 22777360, 22843228, 23967302, 8051093, 9254887]
- NFKB1+REL complex induces transcription of TP53 [DoRothEA-A, ExTRI, NTNU.Curated, TFactS, TRRUST; PMID 10348347, 10487758, 10575010, 10698490, 11032029, 11557753, 11781835, 12145335, 15155458, 15378004, 20061391, 21239614, 21887328, 22777360, 22843228, 23967302, 8051093, 9254887]
- NFKB1+RELA complex induces transcription of TP53 [DoRothEA-A, ExTRI, NTNU.Curated, TFactS, TRRUST; PMID 10348347, 10487758, 10575010, 10698490, 11032029, 11557753, 11781835, 12145335, 15155458, 15378004, 20061391, 21239614, 21887328, 22777360, 22843228, 23967302, 8051093, 9254887]
- NFKB1+RELB complex induces transcription of TP53 [DoRothEA-A, ExTRI, NTNU.Curated, TFactS, TRRUST; PMID 10348347, 10487758, 10575010, 10698490, 11032029, 11557753, 11781835, 12145335, 15155458, 15378004, 20061391, 21239614, 21887328, 22777360, 22843228, 23967302, 8051093, 9254887]
- NFKB2 complex induces transcription of TP53 [DoRothEA-A, ExTRI, NTNU.Curated, TFactS, TRRUST; PMID 10348347, 10487758, 10575010, 10698490, 11032029, 11557753, 11781835, 12145335, 15155458, 15378004, 20061391, 21239614, 21887328, 22777360, 22843228, 23967302, 8051093, 9254887]
- NFKB2+REL complex induces transcription of TP53 [DoRothEA-A, ExTRI, NTNU.Curated, TFactS, TRRUST; PMID 10348347, 10487758, 10575010, 10698490, 11032029, 11557753, 11781835, 12145335, 15155458, 15378004, 20061391, 21239614, 21887328, 22777360, 22843228, 23967302, 8051093, 9254887]
- NFKB2+RELA complex induces transcription of TP53 [DoRothEA-A, ExTRI, NTNU.Curated, TFactS, TRRUST; PMID 10348347, 10487758, 10575010, 10698490, 11032029, 11557753, 11781835, 12145335, 15155458, 15378004, 20061391, 21239614, 21887328, 22777360, 22843228, 23967302, 8051093, 9254887]
- NFKB2+RELB complex induces transcription of TP53 [DoRothEA-A, ExTRI, NTNU.Curated, TFactS, TRRUST; PMID 10348347, 10487758, 10575010, 10698490, 11032029, 11557753, 11781835, 12145335, 15155458, 15378004, 20061391, 21239614, 21887328, 22777360, 22843228, 23967302, 8051093, 9254887]
- REL complex induces transcription of TP53 [DoRothEA-A, ExTRI, NTNU.Curated, TFactS, TRRUST; PMID 10348347, 10487758, 10575010, 10698490, 11032029, 11557753, 11781835, 12145335, 15155458, 15378004, 20061391, 21239614, 21887328, 22777360, 22843228, 23967302, 8051093, 9254887]
- RELA complex induces transcription of TP53 [DoRothEA-A, ExTRI, NTNU.Curated, TFactS, TRRUST; PMID 10348347, 10487758, 10575010, 10698490, 11032029, 11557753, 11781835, 12145335, 15155458, 15378004, 20061391, 21239614, 21887328, 22777360, 22843228, 23967302, 8051093, 9254887]
- RELA+RELB complex induces transcription of TP53 [DoRothEA-A, ExTRI, NTNU.Curated, TFactS, TRRUST; PMID 10348347, 10487758, 10575010, 10698490, 11032029, 11557753, 11781835, 12145335, 15155458, 15378004, 20061391, 21239614, 21887328, 22777360, 22843228, 23967302, 8051093, 9254887]
- RELB complex induces transcription of TP53 [DoRothEA-A, ExTRI, NTNU.Curated, TFactS, TRRUST; PMID 10348347, 10487758, 10575010, 10698490, 11032029, 11557753, 11781835, 12145335, 15155458, 15378004, 20061391, 21239614, 21887328, 22777360, 22843228, 23967302, 8051093, 9254887]
- REL+RELA complex induces transcription of TP53 [DoRothEA-A, ExTRI, NTNU.Curated, TFactS, TRRUST; PMID 10348347, 10487758, 10575010, 10698490, 11032029, 11557753, 11781835, 12145335, 15155458, 15378004, 20061391, 21239614, 21887328, 22777360, 22843228, 23967302, 8051093, 9254887]
- REL+RELB complex induces transcription of TP53 [DoRothEA-A, ExTRI, NTNU.Curated, TFactS, TRRUST; PMID 10348347, 10487758, 10575010, 10698490, 11032029, 11557753, 11781835, 12145335, 15155458, 15378004, 20061391, 21239614, 21887328, 22777360, 22843228, 23967302, 8051093, 9254887]
- MYC (Myc proto-oncogene protein) induces transcription of TP53 [ExTRI, GOA, Pavlidis2021, RegNetwork, TFactS, TRED, TRRUST, DoRothEA confidence A; PMID 10348347, 10656696, 10962037, 11781835, 11789587, 14519204, 15780936, 16112647, 16557594, 19086036, 19882681, 7969121, 8494784, 9839551]
- TP73 (Tumor protein p73) induces transcription of TP53 [ExTRI, FANTOM4, GEREDB, JASPAR, KEGG, DoRothEA confidence C; PMID 10207051, 10606650, 10698502, 11313982, 11382762, 12427762, 15734740, 16849542, 17822668, 18555006, 19861536, 20197393, 20516129, 22952705]
- HIF1A (Hypoxia-inducible factor 1-alpha) induces transcription of TP53 [ExTRI, GEREDB, RegNetwork, TFactS, TRED, DoRothEA confidence A; PMID 10469629, 11007955, 11696352, 12542982, 15629713, 15780936, 17236590, 17390008, 20706634, 9537326]
- SP1 (Transcription factor Sp1) induces transcription of TP53 [ExTRI, FANTOM4, NFIRegulomeDB, PAZAR, DoRothEA confidence A; PMID 11384995, 14962081, 15489892, 15780936, 18714402, 19244234, 19846904, 22001409, 7478550, 12145335]
- FOSB+JUN complex represses transcription of TP53 [DoRothEA-A, ExTRI, HTRI, NTNU.Curated, TRRUST; PMID 10348347, 11029759, 14672732, 15817159, 17321721, 19358752, 22276160, 22859294, 9254887]
- FOSB+JUNB complex represses transcription of TP53 [DoRothEA-A, ExTRI, HTRI, NTNU.Curated, TRRUST; PMID 10348347, 11029759, 14672732, 15817159, 17321721, 19358752, 22276160, 22859294, 9254887]
- FOSB+JUND complex represses transcription of TP53 [DoRothEA-A, ExTRI, HTRI, NTNU.Curated, TRRUST; PMID 10348347, 11029759, 14672732, 15817159, 17321721, 19358752, 22276160, 22859294, 9254887]
- FOSL1+JUN complex represses transcription of TP53 [DoRothEA-A, ExTRI, HTRI, NTNU.Curated, TRRUST; PMID 10348347, 11029759, 14672732, 15817159, 17321721, 19358752, 22276160, 22859294, 9254887]
- FOSL1+JUNB complex represses transcription of TP53 [DoRothEA-A, ExTRI, HTRI, NTNU.Curated, TRRUST; PMID 10348347, 11029759, 14672732, 15817159, 17321721, 19358752, 22276160, 22859294, 9254887]
- FOSL1+JUND complex represses transcription of TP53 [DoRothEA-A, ExTRI, HTRI, NTNU.Curated, TRRUST; PMID 10348347, 11029759, 14672732, 15817159, 17321721, 19358752, 22276160, 22859294, 9254887]
- FOSL2+JUN complex represses transcription of TP53 [DoRothEA-A, ExTRI, HTRI, NTNU.Curated, TRRUST; PMID 10348347, 11029759, 14672732, 15817159, 17321721, 19358752, 22276160, 22859294, 9254887]
- FOSL2+JUNB complex represses transcription of TP53 [DoRothEA-A, ExTRI, HTRI, NTNU.Curated, TRRUST; PMID 10348347, 11029759, 14672732, 15817159, 17321721, 19358752, 22276160, 22859294, 9254887]
- FOSL2+JUND complex represses transcription of TP53 [DoRothEA-A, ExTRI, HTRI, NTNU.Curated, TRRUST; PMID 10348347, 11029759, 14672732, 15817159, 17321721, 19358752, 22276160, 22859294, 9254887]
- FOS+JUN complex represses transcription of TP53 [DoRothEA-A, ExTRI, HTRI, NTNU.Curated, TRRUST; PMID 10348347, 11029759, 14672732, 15817159, 17321721, 19358752, 22276160, 22859294, 9254887]
- FOS+JUNB complex represses transcription of TP53 [DoRothEA-A, ExTRI, HTRI, NTNU.Curated, TRRUST; PMID 10348347, 11029759, 14672732, 15817159, 17321721, 19358752, 22276160, 22859294, 9254887]
- FOS+JUND complex represses transcription of TP53 [DoRothEA-A, ExTRI, HTRI, NTNU.Curated, TRRUST; PMID 10348347, 11029759, 14672732, 15817159, 17321721, 19358752, 22276160, 22859294, 9254887]
- JUN complex represses transcription of TP53 [DoRothEA-A, ExTRI, HTRI, NTNU.Curated, TRRUST; PMID 10348347, 11029759, 14672732, 15817159, 17321721, 19358752, 22276160, 22859294, 9254887]
- JUNB complex represses transcription of TP53 [DoRothEA-A, ExTRI, HTRI, NTNU.Curated, TRRUST; PMID 10348347, 11029759, 14672732, 15817159, 17321721, 19358752, 22276160, 22859294, 9254887]
- JUNB+JUND complex represses transcription of TP53 [DoRothEA-A, ExTRI, HTRI, NTNU.Curated, TRRUST; PMID 10348347, 11029759, 14672732, 15817159, 17321721, 19358752, 22276160, 22859294, 9254887]
- JUND complex represses transcription of TP53 [DoRothEA-A, ExTRI, HTRI, NTNU.Curated, TRRUST; PMID 10348347, 11029759, 14672732, 15817159, 17321721, 19358752, 22276160, 22859294, 9254887]
- JUN+JUNB complex represses transcription of TP53 [DoRothEA-A, ExTRI, HTRI, NTNU.Curated, TRRUST; PMID 10348347, 11029759, 14672732, 15817159, 17321721, 19358752, 22276160, 22859294, 9254887]
- JUN+JUND complex represses transcription of TP53 [DoRothEA-A, ExTRI, HTRI, NTNU.Curated, TRRUST; PMID 10348347, 11029759, 14672732, 15817159, 17321721, 19358752, 22276160, 22859294, 9254887]
- RELA (Transcription factor p65) induces transcription of TP53 [ExTRI, FANTOM4, RegNetwork, TFactS, TRED, TRRUST, DoRothEA confidence A; PMID 10348347, 11032029, 15155458, 18269916, 20061391, 21332394, 21887328, 8051093, 9890939]
- JUN (Transcription factor Jun) represses transcription of TP53 [DoRothEA-A, ExTRI, FANTOM4, HTRI, HTRIdb, KEGG, RegNetwork, TRED, TRRUST, DoRothEA confidence A; PMID 10072388, 10348347, 12963547, 17321721, 18604200, 20697347, 22353755, 22859294]
- E2F1 (Transcription factor E2F1) activates (majority of sources) or inhibits TP53 [ExTRI, FANTOM4, NTNU.Curated, TFactS, TRRUST, DoRothEA confidence A; PMID 12625370, 12675512, 15706352, 21441950, 22241525, 23954287, 8557038]
- ESR1 (Estrogen receptor) represses transcription of TP53 [ExTRI, FANTOM4, TRRUST, DoRothEA confidence A; PMID 12750288, 16115928, 17681750, 17699779, 20080630, 20696891, 22787161]
- MYCN (N-myc proto-oncogene protein) activates (majority of sources) or inhibits TP53 [DoRothEA-A, ExTRI, GEREDB, HTRI, HTRIdb, NTNU.Curated, TRRUST, DoRothEA confidence A; PMID 10050884, 11107122, 19885598, 20145147, 20811720, 21862876]
- ATF3 (Cyclic AMP-dependent transcription factor ATF-3) represses transcription of TP53 [ExTRI, GEREDB, TRRUST, DoRothEA confidence D; PMID 11792711, 12161427, 15102941, 20197462, 22991139]
- DNMT1 (DNA (cytosine-5)-methyltransferase 1) induces transcription of TP53 [ARACNe-GTEx, ExTRI, TRRUST, DoRothEA confidence D; PMID 11304577, 11965244, 15657147, 21042757, 24006445]
- EGR1 (Early growth response protein 1) induces transcription of TP53 [ExTRI, RegNetwork, TRED, TRRUST, DoRothEA confidence A; PMID 12755686, 15958557, 16990849, 17822668, 9242687]
- KLF4 (Krueppel-like factor 4) activates (majority of sources) or inhibits TP53 [ExTRI, NTNU.Curated, SIGNOR, TRRUST, DoRothEA confidence D; PMID 16244670, 17308127, 17659301, 18511453, 21132436]
- NFKB1 (Nuclear factor NF-kappa-B p105 subunit) induces transcription of TP53 [ARACNe-GTEx, DoRothEA-A, ENCODE-proximal, ExTRI, FANTOM4, NFIRegulomeDB, NTNU.Curated, PAZAR, RegNetwork, TFactS, TRED, TRRUST, DoRothEA confidence A; PMID 10348347, 11032029, 12145335, 20097177, 8051093]
- YY1 (Transcriptional repressor protein YY1) activates (majority of sources) or inhibits TP53 [ENCODE-proximal, ExTRI, FANTOM4, NTNU.Curated, ORegAnno, Pavlidis2021, TRRUST, DoRothEA confidence A; PMID 10505791, 10634504, 10787423, 18391986, 8816507]
- CEBPB (CCAAT/enhancer-binding protein beta) represses transcription of TP53 [ExTRI, NTNU.Curated; PMID 19075931, 19135161, 23564453, 24333671]
- ETS1 (Protein C-ets-1) induces transcription of TP53 [ExTRI, FANTOM4, NTNU.Curated, RegNetwork, TRED, TRRUST, DoRothEA confidence A; PMID 10510472, 12145208, 19022222, 8649821]
- MDM4 (Protein Mdm4) regulates transcription of TP53 [TRRUST; PMID 11528400, 17499002, 17875722, 19910468]
- NFIA (Nuclear factor 1 A-type) induces transcription of TP53 [DoRothEA-A, NTNU.Curated, PAZAR, RegNetwork, TFactS, TRED, DoRothEA confidence A; PMID 10505791, 10634504, 12145335, 8816507]
- BCL6 (B-cell lymphoma 6 protein) represses transcription of TP53 [ExTRI, FANTOM4, NTNU.Curated, DoRothEA confidence D; PMID 18451163, 23852341, 15577913]
- EZH2 (Histone-lysine N-methyltransferase EZH2) represses transcription of TP53 [ExTRI, TRRUST; PMID 20132185, 21546904, 24006445]
- PAX5 (Paired box protein Pax-5) activates (majority of sources) or inhibits TP53 [ExTRI, FANTOM4, TRRUST, DoRothEA confidence A; PMID 21319196, 22105368, 8521821]
- SIRT1 (NAD-dependent protein deacetylase sirtuin-1) activates or inhibits TP53 [TRRUST; PMID 15130752, 15632193, 23661372]
- STAT3 (Signal transducer and activator of transcription 3) represses transcription of TP53 [ExTRI, FANTOM4, JASPAR, NTNU.Curated, Pavlidis2021, TRRUST, DoRothEA confidence A; PMID 16107692, 20043094, 23874455]
- ABL1 (Tyrosine-protein kinase ABL1) induces transcription of TP53 [GOA, TRRUST; PMID 11753601, 15865930]
- ETS2 (Protein C-ets-2) induces transcription of TP53 [ExTRI, FANTOM4, NTNU.Curated, RegNetwork, TRED, TRRUST, DoRothEA confidence A; PMID 10510472, 8649821]
- HOXA10 (Homeobox protein Hox-A10) induces transcription of TP53 [ExTRI, GEREDB, TRRUST, DoRothEA confidence D; PMID 15044858, 21993662]
- ING1 (Inhibitor of growth protein 1) induces transcription of TP53 [TRRUST; PMID 15662138, 16325212]
- IRF1 (Interferon regulatory factor 1) induces transcription of TP53 [ExTRI, TFe, TRRUST, DoRothEA confidence A; PMID 15509808, 19003964]
- MAF (Transcription factor Maf) induces transcription of TP53 [ExTRI, FANTOM4, Pavlidis2021, DoRothEA confidence D; PMID 10747965, 12149651]
- MAX (Protein max) induces transcription of TP53 [ExTRI, KEGG-MEDICUS; PMID 10348347, 7969121]
- NF1 (Neurofibromin) induces transcription of TP53 [TRRUST; PMID 10634504, 8816507]
- PAX2 (Paired box protein Pax-2) represses transcription of TP53 [GEREDB, JASPAR, RegNetwork, TRED, TRRUST, DoRothEA confidence A; PMID 16320598, 8521821]
- POU4F1 (POU domain, class 4, transcription factor 1) induces transcription of TP53 [ExTRI, GEREDB, NTNU.Curated; PMID 12431761, 17145718]
- PPARG (Peroxisome proliferator-activated receptor gamma) induces transcription of TP53 [DoRothEA-A, ExTRI, FANTOM4, HTRI, HTRIdb, NTNU.Curated, TRRUST, DoRothEA confidence A; PMID 14960510, 16887883]
- STAT1 (Signal transducer and activator of transcription 1-alpha/beta) induces transcription of TP53 [RegNetwork, TRED, TRRUST, DoRothEA confidence A; PMID 14602726, 24655378]
- USF1 (Upstream stimulatory factor 1) induces transcription of TP53 [ExTRI, NTNU.Curated, RegNetwork, TRED, DoRothEA confidence D; PMID 12549819, 8441640]
- YBX1 (Y-box-binding protein 1) represses transcription of TP53 [ExTRI, NTNU.Curated; PMID 12835324, 16963428]
- AATF (Protein AATF) regulates transcription of TP53 [TRRUST; PMID 17157788]
- BACH2 (Transcription regulator protein BACH2) induces transcription of TP53 [ExTRI, NTNU.Curated; PMID 23852341]
- BCLAF1 (Bcl-2-associated transcription factor 1) induces transcription of TP53 [ExTRI, GOA, SIGNOR; PMID 17938203]
- BDP1 (Transcription factor TFIIIB component B'' homolog) regulates transcription of TP53 [TRRUST; PMID 12734418]
- CREB1 (Cyclic AMP-responsive element-binding protein 1) induces transcription of TP53 [Pavlidis2021; PMID 19930465]
- CREBBP (Histone lysine acetyltransferase CREBBP) induces transcription of TP53 [TRRUST; PMID 15154850]
- DAND5 (DAN domain family member 5) regulates transcription of TP53 [PAZAR; PMID 12145335]
- EIF5A (Eukaryotic translation initiation factor 5A-1) induces transcription of TP53 [SIGNOR; PMID 15371445]
- ELF4 (ETS-related transcription factor Elf-4) represses transcription of TP53 [TRRUST, DoRothEA confidence D; PMID 20805247]
- ERCC2 (General transcription and DNA repair factor IIH helicase subunit XPD) induces transcription of TP53 [TRRUST; PMID 22387547]
- FOS (Protein c-Fos) induces transcription of TP53 [ExTRI, FANTOM4, KEGG, NTNU.Curated, RegNetwork, TRED, TRRUST, DoRothEA confidence A; PMID 10348347]
- FOXO1 (Forkhead box protein O1) induces transcription of TP53 [TFactS; PMID 15632117]
- FOXP3 (Forkhead box protein P3) regulates transcription of TP53 [HTRIdb; PMID 20554955]
- GATA2 (Endothelial transcription factor GATA-2) induces transcription of TP53 [ExTRI, NTNU.Curated, Pavlidis2021; PMID 22178888]
- HDAC1 (Histone deacetylase 1) represses transcription of TP53 [TRRUST; PMID 15130752]
- HDAC9 (Histone deacetylase 9) represses transcription of TP53 [TRRUST; PMID 15964798]
- HIPK2 (Homeodomain-interacting protein kinase 2) represses transcription of TP53 [TRRUST; PMID 12851404]
- HMGA1 (High mobility group protein HMG-I/HMG-Y) induces transcription of TP53 [TRRUST, DoRothEA confidence D; PMID 20335021]
- IFI16 (Gamma-interferon-inducible protein 16) regulates transcription of TP53 [TRRUST; PMID 22618232]
- IKBKB (Inhibitor of nuclear factor kappa-B kinase subunit beta) regulates transcription of TP53 [TRRUST; PMID 24006445]
- ING4 (Inhibitor of growth protein 4) induces transcription of TP53 [TRRUST; PMID 19895734]
- NR3C1 (Glucocorticoid receptor) represses transcription of TP53 [TRRUST, DoRothEA confidence D; PMID 17016446]
- NUPR1 (Nuclear protein 1) induces transcription of TP53 [TRRUST; PMID 22858377]
- PAX8 (Paired box protein Pax-8) represses transcription of TP53 [ExTRI, FANTOM4, RegNetwork, TRED, TRRUST, DoRothEA confidence A; PMID 8521821]
- PML (Protein PML) induces transcription of TP53 [TRRUST; PMID 12837275]
- PRDM1 (PR domain zinc finger protein 1) represses transcription of TP53 [ExTRI, NTNU.Curated; PMID 17264218]
- RELB (Transcription factor RelB) induces transcription of TP53 [ExTRI, NTNU.Curated; PMID 22777360]
- RREB1 (Ras-responsive element-binding protein 1) induces transcription of TP53 [ExTRI, NTNU.Curated; PMID 19558368]
- RUVBL1 (RuvB-like 1) represses transcription of TP53 [TRRUST; PMID 21617703]
- SIRT6 (NAD-dependent protein deacylase sirtuin-6) represses transcription of TP53 [GOA; PMID 29474172]
- SOX6 (Transcription factor SOX-6) induces transcription of TP53 [JASPAR, TRRUST, DoRothEA confidence A; PMID 21084391]
- TAF1 (Transcription initiation factor TFIID subunit 1) represses transcription of TP53 [ENCODE-proximal, GOA; PMID 24289924]
- TEAD2 (Transcriptional enhancer factor TEF-4) induces transcription of TP53 [ExTRI, NTNU.Curated; PMID 10446138]
- TFDP1 (Transcription factor Dp-1) represses transcription of TP53 [TRRUST, DoRothEA confidence D; PMID 8557038]
- TWIST1 (Twist-related protein 1) represses transcription of TP53 [ExTRI, NTNU.Curated; PMID 23291986]
- VHL (von Hippel-Lindau disease tumor suppressor) induces transcription of TP53 [TRRUST; PMID 22071692]
- YEATS4 (YEATS domain-containing protein 4) represses transcription of TP53 [TRRUST; PMID 18214854]
- YY2 (Transcription factor YY2) induces transcription of TP53 [GOA, SIGNOR; PMID 15087442]
- ZBTB2 (Zinc finger and BTB domain-containing protein 2) represses transcription of TP53 [GEREDB, TRRUST, DoRothEA confidence D; PMID 19380588]
- Transcription factors without a cited paper, each regulates transcription of TP53: NFIC [FANTOM4, RegNetwork, TRED, DoRothEA confidence A]
- hsa-miR-34a targets the mRNA of TP53 [miRTarBase, ncRDeathDB; PMID 26177460, 26406332, 17540598, 17540599, 17554199, 17656095, 17914404, 17996645, 18056431, 18633110, 18755897, 18941118, 19632201, 19890883, 20581456, 21177782, 22810507, 22898888, 23155233, 24884974, 25053820]
- hsa-miR-34a* targets the mRNA of TP53 [ncRDeathDB; PMID 17540598, 17540599, 17554199, 17656095, 17914404, 17996645, 18056431, 18633110, 18755897, 18941118, 19632201, 19890883, 20581456, 21177782, 22810507, 22898888, 23155233, 24884974, 25053820]
- hsa-miR-125b targets the mRNA of TP53 [miRTarBase, miRecords, ncRDeathDB; PMID 19293287, 20216554, 21935352, 22331826, 23497288, 26585673, 32209695, 33859745, 22252650, 23585871, 23759586, 25312242]
- hsa-miR-34b-3p targets the mRNA of TP53 [ncRDeathDB; PMID 17914404, 17996645, 18056431, 18755897, 19632201, 24884974]
- hsa-miR-34b;hsa-miR-34b* targets the mRNA of TP53 [ncRDeathDB; PMID 17914404, 17996645, 18056431, 18755897, 19632201, 24884974]
- hsa-miR-34c-3p targets the mRNA of TP53 [ncRDeathDB; PMID 17914404, 17996645, 18056431, 18755897, 19632201, 24884974]
- hsa-miR-34c-5p targets the mRNA of TP53 [ncRDeathDB; PMID 17914404, 17996645, 18056431, 18755897, 19632201, 24884974]
- hsa-miR-125b-1-3p targets the mRNA of TP53 [ncRDeathDB; PMID 22252650, 23497288, 23585871, 23759586, 25312242]
- hsa-miR-125b-2* targets the mRNA of TP53 [ncRDeathDB; PMID 22252650, 23497288, 23585871, 23759586, 25312242]
- hsa-miR-150 targets the mRNA of TP53 [miRTarBase, ncRDeathDB; PMID 23670238, 23747308, 20428827, 21502955]
- hsa-miR-30c targets the mRNA of TP53 [miRTarBase, ncRDeathDB; PMID 24029422, 28330939, 20062521, 25137026]
- hsa-miR-300 targets the mRNA of TP53 [miRTarBase; PMID 26221215, 26221232, 27779716]
- hsa-miR-30a-5p targets the mRNA of TP53 [miRTarBase, ncRDeathDB; PMID 24029422, 20062521, 25137026]
- hsa-miR-30d-5p targets the mRNA of TP53 [miRTarBase, ncRDeathDB; PMID 20935678, 24029422, 20062521]
- hsa-miR-10b-5p targets the mRNA of TP53 [miRTarBase, ncRDeathDB; PMID 23034333, 24256616]
- hsa-miR-125a targets the mRNA of TP53 [miRTarBase, miRecords; PMID 19818772, 26017674]
- hsa-miR-150-3p targets the mRNA of TP53 [ncRDeathDB; PMID 20428827, 21502955]
- hsa-miR-199a-5p targets the mRNA of TP53 [ncRDeathDB; PMID 19265035, 23762142]
- hsa-miR-29a-3p targets the mRNA of TP53 [ncRDeathDB; PMID 19079265, 22248053]
- hsa-miR-29b targets the mRNA of TP53 [ncRDeathDB; PMID 19079265, 22248053]
- hsa-miR-29c targets the mRNA of TP53 [ncRDeathDB; PMID 19079265, 22248053]
- hsa-miR-30a-3p targets the mRNA of TP53 [ncRDeathDB; PMID 20062521, 25137026]
- hsa-miR-30b-5p targets the mRNA of TP53 [miRTarBase, ncRDeathDB; PMID 24029422, 20062521]
- hsa-miR-30e-5p;hsa-miR-30e targets the mRNA of TP53 [miRTarBase, ncRDeathDB; PMID 24029422, 20062521]
- hsa-miR-10b* targets the mRNA of TP53 [ncRDeathDB; PMID 24256616]
- hsa-miR-122* targets the mRNA of TP53 [ncRDeathDB; PMID 22235305]
- hsa-miR-122a;hsa-miR-122 targets the mRNA of TP53 [ncRDeathDB; PMID 22235305]
- hsa-miR-125a-3p targets the mRNA of TP53 [ncRDeathDB; PMID 24044511]
- hsa-miR-1285 targets the mRNA of TP53 [miRTarBase, miRecords; PMID 20417621]
- hsa-miR-1301-3p targets the mRNA of TP53 [ncRDeathDB; PMID 22159405]
- hsa-miR-1301-5p targets the mRNA of TP53 [ncRDeathDB; PMID 22159405]
- hsa-miR-151;hsa-miR-151-3p targets the mRNA of TP53 [ncRDeathDB; PMID 24256616]
- hsa-miR-151a-5p targets the mRNA of TP53 [ncRDeathDB; PMID 24256616]
- hsa-miR-15a-5p targets the mRNA of TP53 [miRTarBase; PMID 21205967]
- hsa-miR-16 targets the mRNA of TP53 [miRTarBase; PMID 21205967]
- hsa-miR-192-5p targets the mRNA of TP53 [ncRDeathDB; PMID 25444916]
- hsa-miR-1972 targets the mRNA of TP53 [miRTarBase; PMID 35350778]
- hsa-miR-199a* targets the mRNA of TP53 [ncRDeathDB; PMID 19265035]
- hsa-miR-200a-3p targets the mRNA of TP53 [miRTarBase; PMID 23144891]
- hsa-miR-200c targets the mRNA of TP53 [ncRDeathDB; PMID 24682933]
- hsa-miR-200c-5p targets the mRNA of TP53 [ncRDeathDB; PMID 24682933]
- hsa-miR-214 targets the mRNA of TP53 [miRTarBase; PMID 22927443]
- hsa-miR-25-3p targets the mRNA of TP53 [miRTarBase; PMID 20935678]
- hsa-miR-27a targets the mRNA of TP53 [miRTarBase; PMID 26687066]
- hsa-miR-30b* targets the mRNA of TP53 [ncRDeathDB; PMID 20062521]
- hsa-miR-30c-1* targets the mRNA of TP53 [ncRDeathDB; PMID 20062521]
- hsa-miR-30c-2* targets the mRNA of TP53 [ncRDeathDB; PMID 20062521]
- hsa-miR-30d-3p targets the mRNA of TP53 [ncRDeathDB; PMID 20062521]
- hsa-miR-30e-3p targets the mRNA of TP53 [ncRDeathDB; PMID 20062521]
- hsa-miR-3189-3p targets the mRNA of TP53 [ncRDeathDB; PMID 25698447]
- hsa-miR-3189-5p targets the mRNA of TP53 [ncRDeathDB; PMID 25698447]
- hsa-miR-375-3p targets the mRNA of TP53 [ncRDeathDB; PMID 23835407]
- hsa-miR-377-3p targets the mRNA of TP53 [miRTarBase; PMID 25998046]
- hsa-miR-4454 targets the mRNA of TP53 [miRTarBase; PMID 32350057]
- hsa-miR-449 targets the mRNA of TP53 [ncRDeathDB; PMID 21418558]
- hsa-miR-449b-3p targets the mRNA of TP53 [ncRDeathDB; PMID 21418558]
- hsa-miR-449b-5p targets the mRNA of TP53 [ncRDeathDB; PMID 21418558]
- hsa-miR-449c* targets the mRNA of TP53 [ncRDeathDB; PMID 21418558]
- hsa-miR-449c-5p targets the mRNA of TP53 [ncRDeathDB; PMID 21418558]
- hsa-miR-491 targets the mRNA of TP53 [miRTarBase, ncRDeathDB; PMID 23519249]
- hsa-miR-501-5p targets the mRNA of TP53 [ncRDeathDB; PMID 25426415]
- hsa-miR-504-5p targets the mRNA of TP53 [miRTarBase; PMID 20542001]
- hsa-miR-509-5p targets the mRNA of TP53 [ncRDeathDB; PMID 25144722]
- hsa-miR-628-3p targets the mRNA of TP53 [miRTarBase; PMID 34867391]
- hsa-miR-663a targets the mRNA of TP53 [miRTarBase; PMID 27105517]
- hsa-miR-675 targets the mRNA of TP53 [miRTarBase; PMID 31734182]
- Small molecules without a cited paper, each acts on TP53: 10113978, 104741, 108150, 11296583, 11625818, 11626560, 11707110, 126941, 129269915, 132971, 135565884, 148124, 15951529, 176870, 20279, 216239, 216326, 23725625, 24821094, 25102847, 25126798, 25183872, 25227436, 2708, 2733526, 31703, 3385, 36314, 36462, 3690, 387447, 41867, 4212, 42611257, 44462760, 448537, 451668, 460612, 46220502, 49806720, 49846579, 50905713, 50922675, 5284616, 5311, 5329102, 5330286, 5394, 5453, 56649450, 57379345, 5746, 60700, 60750, 60838, 60953, 6253, 6256, 6450551, 65628, 667490, 68165256, 6918992, 71226662, 71481097, 71496458, 71731823, 9444, 9935639 [CancerDrugsDB]
- MEG3 acts on TP53 [ncRDeathDB; PMID 22234798, 22393162, 24006224, 24098911, 24859196, 25201080, 25641194]
- PANDA acts on TP53 [ncRDeathDB; PMID 25719249]
- h19 acts on TP53 [ncRDeathDB; PMID 22776265]
- lincRNA-RoR acts on TP53 [ncRDeathDB; PMID 23208419]
- Phosphorylation at Ser6 by MAPK9 [REACH, RLIMS-P, SIGNOR, Sparser; PMID 17525747, 18931691, 19147541, 27147566, 29234486]; CSNK1A1 [HPRD, KEA, PhosphoSite; PMID 9765199]; CSNK2A1 [PhosphoSite]
- Phosphorylation at Ser9 by ATM [HPRD, KEA, PhosphoSite, SIGNOR, Sparser, phosphoELM; PMID 11875057, 9765199, 17570479, 15177039, 15177184]; HIPK4 [Sparser, dbPTM; PMID 18022393, 20508833]; CSNK1A1 [HPRD, KEA, PhosphoSite, phosphoELM; PMID 11875057, 9765199]; PRKDC [HPRD, PhosphoSite, Sparser, phosphoELM; PMID 15177184]; CSNK1D [HPRD, PhosphoSite, phosphoELM]
- Dephosphorylation at Ser15 by PPP1CC [DEPOD, SIGNOR; PMID 15178317, 16501611]; PPM1D [DEPOD, SIGNOR; PMID 15870257, 18265945]; PPP1CB [DEPOD, SIGNOR; PMID 15178317, 16501611]; PPP1CA [DEPOD, SIGNOR; PMID 15178317, 16501611]; CDC25C [HPRD; PMID 16753148]
- Phosphorylation at Ser15 by ATM [BEL-Large-Corpus, HPRD, KEA, NCI-PID, PhosphoSite, REACH, RLIMS-P, Reactome, SIGNOR, Sparser, phosphoELM; PMID 10446957, 10673501, 10864201, 11551930, 11709713, 11875057, 12091386, 15159397, 16906133, 17570479, 9765199, 9843217, 10196661, 10436023, 10467728, 10485486, 10500142, 10528155, 10656992, 10714958, 10771484, 11173129, 11240259, 11591448, 11672523, 11927276, 12767922, 12927814, 12957542, 14643431, 14729946, 14752509, 14757188, 15177039, 15177184, 15178448, 15212693, 15254178, 15279774, 15279786, 15279808, 15361830, 15585169, 15700044, 15725625, 15865937, 16319535, 16390936, 16893723, 16914171, 16997395, 17118344, 17174997, 17241873, 17257427, 17292432, 17512070, 17575952, 17967874, 18332866, 18353733, 18511169, 18560558, 18672098, 18674635, 18681908, 18697815, 18794113, 18802408, 19056039, 19062161, 19071090, 19375142, 19409520, 19482562, 19535302, 19536869, 19625493, 19649319, 19656744, 19657808, 19705844, 19717643, 19744477, 19788889, 19923893, 19929178, 20081365, 20111719, 20145032, 20159032, 20183804, 20206688, 20226664, 20529673, 20663147, 20730097, 20860841, 20934435, 20976220, 21130744, 21187893, 21188172, 21222199, 21315088, 21329876, 21404020, 21415014, 21440540, 21460853, 21480565, 21593792, 21614094, 21701263, 21720806, 21748595, 21859827, 21945951, 21994612, 22022355, 22028490, 22084686, 22123233, 22179422, 22198295, 22201816, 22213803, 22227014, 22375140, 22420423, 22444248, 22559321, 22577550, 22615843, 22627294, 22649771, 22726545, 22743550, 22778557, 22891162, 23017582, 23091651, 23168260, 23296650, 23358251, 23418564, 23532176, 23533526, 23549171, 23577291, 23705030, 23708100, 23824039, 23892398, 23906020, 24057508, 24078903, 24086335, 24212651, 24349352, 24358288, 24358900, 24376853, 24380814, 24394915, 24395704, 24503238, 24505404, 24559687, 24561200, 24704793, 24792911, 24877058, 24886358, 25009785, 25119968, 25201202, 25247188, 25433195, 25512053, 25691451, 25788262, 25823026, 25867001, 25954303, 26042776, 26056062, 26093282, 26113041, 26244501, 26261212, 26438152, 26633535, 26733491, 26823956, 26824362, 26928046, 26928575, 26965143, 26984736, 26998525, 27030982, 27063514, 27108928, 27177180, 27258263, 27389279, 27462439, 27511909, 27602502, 27917193, 27940348, 27975169, 27983949, 28011258, 28051100, 28102346, 28126523, 28140789, 28143445, 28145533, 28182994, 28208785, 28259974, 28340339, 28468838, 28667294, 28800073, 28842590, 28937603, 29048667, 29147215, 29170437, 29238697, 29290977, 29301278, 29344296, 29483219, 29558908, 29683489, 29774100, 29872395, 29890668, 29904102, 29963241, 30142917, 30473536, 30538965, 30813936, 31296660, 31511540, 31519161, 31618955, 31635420, 31665364, 31699974, 31754340, 32005289, 32061892, 32127026, 32157166, 32257107, 32560563, 32566256, 32660118, 32722796, 33083021, 33255251, 33322746, 33627125, 33663596, 33716206, 33737606, 33855023, 33924934, 34072593, 9561848, 9733514, 9733515, 9885574]; ATR [HPRD, KEA, NCI-PID, PhosphoSite, REACH, RLIMS-P, SIGNOR, Sparser, phosphoELM; PMID 10446957, 10673501, 11551930, 11709713, 11875057, 12091386, 15159397, 16293623, 9765199, 10196661, 10485486, 10597277, 10767629, 11711532, 11865061, 12401524, 15226429, 15279786, 15585169, 15865930, 15922368, 16390936, 17118344, 17174997, 17241873, 17976513, 18697815, 19056039, 19625493, 19923893, 19929178, 20183804, 20413215, 20860841, 21415014, 21480565, 21593792, 21748595, 22084686, 22174788, 22778941, 22807682, 23311997, 23665931, 23887651, 23892398, 24395704, 24503238, 24877058, 24947324, 25201202, 25956861, 26093282, 26144601, 26823956, 26928046, 26965143, 27283761, 27286446, 28468838, 28667294, 28705091, 28937603, 29170437, 29213352, 29483219, 29904102, 29963241, 31296660, 31388677, 31511540, 32660118, 33924934, 34072593, 34226520, 9363941, 9925639]; PRKDC [HPRD, KEA, PhosphoSite, REACH, RLIMS-P, SIGNOR, Sparser, phosphoELM; PMID 10673501, 11551930, 11709713, 9765199, 10446957, 11875057, 12091386, 17570479, 7862459, 10196661, 10358069, 11042698, 11483158, 15381073, 16397295, 22355272, 22444248, 22504299, 22726545, 24503238, 24657168, 25168287, 25937999, 27130668, 28102346, 28145533, 32660118, 33924934, 8502477, 9363941, 9561848, 9885574]; CHEK2 [HPRD, PhosphoSite, REACH, SIGNOR, Sparser, phosphoELM; PMID 10656682, 10673501, 10710310, 15279786, 17339337, 18802408, 19373929, 20183804, 20514219, 24553354, 24561200, 24726884, 25247188, 26042776, 26733491, 27258263, 29963241, 32660118, 33431809]; CHEK1 [HPRD, KEA, PhosphoSite, REACH, SIGNOR, Sparser, phosphoELM; PMID 10673501, 11551930, 11709713, 9765199, 15279786, 15659650, 20413215, 21748595, 23296650, 23852422, 27286446, 29963241, 32660118]; CDK5 [HPRD, PhosphoSite, REACH, RLIMS-P, SIGNOR, Sparser, dbPTM, phosphoELM; PMID 17591690, 21600237, 30254375, 31506563, 33396266, 34925334, 10570149, 11554766, 15701641, 15866171, 17108107, 17967874, 21317932]; MAPK1 [HPRD, KEA, PhosphoSite, REACH, phosphoELM; PMID 10446957, 10673501, 11551930, 11709713, 11875057, 12091386, 14965474, 9765199, 20840867]; SMG1 [HPRD, PhosphoSite, REACH, RLIMS-P, SIGNOR, Sparser, phosphoELM; PMID 15175154, 15279777, 18332866, 18679436, 21701263, 28749708]; PPM1D [REACH, SIGNOR, Sparser; PMID 15870257, 23386996, 27764791, 28903382, 31452770]; RPS6KA3 [KEA, REACH, RLIMS-P, SIGNOR; PMID 10446957, 11875057, 15867353, 24086335]; STK11 [HPRD, PhosphoSite, REACH, SIGNOR, Sparser, phosphoELM; PMID 17108107, 20100570, 26459766, 34869377]; MAPK14 [HPRD, PhosphoSite, SIGNOR, phosphoELM; PMID 10581258, 10781582, 11258706]; DYRK1A [HPRD, PhosphoSite, REACH, RLIMS-P, SIGNOR, Sparser, phosphoELM; PMID 20696760, 24901999, 28167836]; PRKAG2 [REACH, RLIMS-P, SIGNOR; PMID 15866171, 23476055, 23589839]; PRKAG1 [REACH, RLIMS-P, SIGNOR; PMID 15866171, 23476055, 23589839]; PRKAG3 [REACH, RLIMS-P, SIGNOR; PMID 15866171, 23476055, 23589839]; PRKAB1 [REACH, RLIMS-P, SIGNOR; PMID 15866171, 23476055, 23589839]; PRKAB2 [REACH, RLIMS-P, SIGNOR; PMID 15866171, 23476055, 23589839]; PRKAA2 [REACH, RLIMS-P, SIGNOR; PMID 15866171, 23476055, 23589839]; TP53RK [HPRD, PhosphoSite, REACH, RLIMS-P, Reactome, SIGNOR, phosphoELM; PMID 12914926, 16600182, 17712528]; PRKAA1 [SIGNOR, Sparser; PMID 15866171, 28797070]; MAPK3 [HPRD, PhosphoSite, REACH, SIGNOR, phosphoELM; PMID 12955074, 20840867]; PPP1CC [SIGNOR; PMID 16501611]; PPP1CB [SIGNOR; PMID 16501611]; PPP1CA [SIGNOR; PMID 16501611]; NUAK1 [HPRD, PhosphoSite, SIGNOR, phosphoELM; PMID 21317932]; BTK [PhosphoSite]
- Cleavage at Thr18 by CAPN1 [HPRD; PMID 12432277]
- Phosphorylation at Thr18 by VRK1 [HPRD, KEA, PhosphoSite, REACH, RLIMS-P, SIGNOR, Sparser, phosphoELM; PMID 10747897, 10951572, 11709713, 11883897, 10606744, 10673501, 11551930, 15542844, 12782311, 18286197, 18612383, 24126608, 24731990, 26412148, 26706601, 28927264, 29340707, 29679095, 31527692, 32724356, 33076429]; CSNK1D [HPRD, KEA, NCI-PID, PhosphoSite, SIGNOR, phosphoELM; PMID 10606744, 10673501, 10747897, 10951572, 11551930, 11709713, 11883897, 17570479, 10734067]; CSNK1A1L [KEA, RLIMS-P; PMID 10606744, 10673501, 10747897, 10951572, 11551930, 11709713, 11883897, 10734067, 18246126]; PRKDC [HPRD, KEA, PhosphoSite, RLIMS-P, phosphoELM; PMID 10747897, 10951572, 11709713, 11883897, 10606744, 10673501, 11551930, 15355354]; CHEK2 [HPRD, PhosphoSite, REACH, SIGNOR, Sparser, phosphoELM; PMID 10656682, 10673501, 10710310, 15279786, 17339337, 22778557, 32518522, 34440406]; CSNK1A1 [HPRD, KEA, NCI-PID, PhosphoSite, phosphoELM; PMID 10606744, 10673501, 10747897, 10951572, 11551930, 11709713, 11883897, 10734067]; ATR [HPRD, KEA, PhosphoSite, REACH, phosphoELM; PMID 10673501, 10747897, 10951572, 11551930, 11709713, 11883897, 10606744, 15279786]; CSNK1G2 [HPRD, KEA, NCI-PID, PhosphoSite, phosphoELM; PMID 10606744, 10673501, 10747897, 10951572, 11551930, 11709713, 11883897, 10734067]; CSNK1E [KEA, NCI-PID; PMID 10606744, 10673501, 10747897, 10951572, 11551930, 11709713, 11883897, 10734067]; CSNK1G3 [KEA, NCI-PID; PMID 10606744, 10673501, 10747897, 10951572, 11551930, 11709713, 11883897, 10734067]; CSNK1G1 [KEA, NCI-PID; PMID 10606744, 10673501, 10747897, 10951572, 11551930, 11709713, 11883897, 10734067]; CSNK2A1 [HPRD, KEA, PhosphoSite, phosphoELM; PMID 10747897, 10951572, 11709713, 11883897, 10606744, 10673501, 11551930]; CSNK2B [HPRD, KEA, PhosphoSite, phosphoELM; PMID 10747897, 10951572, 11709713, 11883897, 10606744, 10673501, 11551930]; TTK [HPRD, PhosphoSite, REACH, SIGNOR, Sparser, phosphoELM; PMID 19332559, 22852086, 23700430, 23948487, 27885363]; CHEK1 [HPRD, PhosphoSite, REACH, SIGNOR, phosphoELM; PMID 15279786, 15659650]; VRK2 [HPRD, PhosphoSite, REACH, phosphoELM; PMID 16704422, 22876139]; DAPK1 [HPRD, PhosphoSite, SIGNOR, phosphoELM; PMID 17339337]; PRKAA1 [HPRD, PhosphoSite, phosphoELM]; TTBK2 [HPRD, PhosphoSite, phosphoELM]; TTBK1 [HPRD, PhosphoSite, phosphoELM]; VRK3 [HPRD, PhosphoSite, phosphoELM]

Intercellular roles and location: intracellular, ligand
SIGNOR pathways: Acute Myeloid Leukemia; Cell cycle: G1/S phase transition; Cell cycle: G2/M phase transition; Colorectal Carcinoma; EBV infection; GPCR_CRC; Glycolysis and Gluconeogenesis; Luminal Breast Cancer; Malignant Melanoma; Mitochondrial Control of Apoptosis; Non-small-cell lung cancer (NSCLC); P38 Signaling; Pancreatic ductal adenocarcinoma (PDA); Pentose phosphate pathway; Prostate Cancer
NetPath pathways: Androgen receptor (AR); Epidermal growth factor receptor (EGFR); Ghrelin; Notch; Oncostatin-M (OSM); Transforming growth factor beta (TGF-beta) receptor; Tumor necrosis factor (TNF) alpha
SignaLink pathways: Notch; Receptor tyrosine kinase; TNF pathway